Pathway: Human immunodeficiency virus 1 infection - Homo sapiens (human)
KEGG pathway hsa05170
Organism: Homo sapiens (human) (Eukaryotes > Animals > Mammals > Primates)
Class: Human Diseases > Infectious disease: viral

Human immunodeficiency virus type 1 (HIV-1) , the causative agent of AIDS (acquired immunodeficiency syndrome), is a lentivirus belonging to the Retroviridae family. The primary cell surface receptor for HIV-1, the CD4 protein, and the co-receptor for HIV-1, either CCR5 or CXCR4, are found on macrophages and T lymphocytes. At the earliest step, sequential binding of virus envelope (Env) glycoprotein gp120 to CD4 and the co-receptor CCR5 or CXCR4 facilitates HIV-1 entry and has the potential to trigger critical signaling that may favor viral replication. At advanced stages of the disease, HIV-1 infection results in dramatic induction of T-cell (CD4+ T and CD8+ T cell) apoptosis both in infected and uninfected bystander T cells, a hallmark of HIV-1 pathogenesis. On the contrary, macrophages are resistant to the cytopathic effect of HIV-1 and produce virus for longer periods of time.

Interactions and regulation
FBXW11 group (FBXW11, SKP1, CUL1, BTRC, RBX1) inhibits CD4 by ubiquitination.
CXCR4 activates GNAI1 group (GNAI1, GNAI2, GNAI3, GNAO1), GNA11/GNAQ and GNB5 group (GNB5, GNB1, GNB2, GNB3, GNG3, GNG4, GNG5, GNG7, GNG10, GNG11, GNGT1, GNGT2, GNG13, GNG2, GNG12, GNB4, GNG8).
CXCR4 indirectly activates TNF.
GNAI1 group activates PIK3CA group (PIK3CA, PIK3CB, PIK3CD, PIK3R1, PIK3R2, PIK3R3, P3R3URF-PIK3R3).
PIK3CA group activates PTK2 and HRAS/KRAS/NRAS.
PIK3CA group activates Phosphatidylinositol-3,4,5-trisphosphate.
Phosphatidylinositol-3,4,5-trisphosphate activates AKT3/AKT1/AKT2.
AKT3/AKT1/AKT2 inhibits BAD by phosphorylation.
AKT3/AKT1/AKT2 indirectly activates MTOR and NFKB1/RELA.
MTOR activates RPS6KB1/RPS6KB2 by phosphorylation.
NFKB1/RELA indirectly activates FOS/JUN.
PTK2 activates PTK2B.
PTK2B binds PXN and CRK/CRKL.
HRAS/KRAS/NRAS activates RAF1.
RAF1 activates MAP2K1/MAP2K2 by phosphorylation.
MAP2K1/MAP2K2 activates MAPK1/MAPK3 by phosphorylation.
GNA11/GNAQ activates PLCG1/PLCG2.
PLCG1/PLCG2 activates D-myo-Inositol 1,4,5-trisphosphate and Diacylglycerol.
Diacylglycerol indirectly activates PRKCA/PRKCB/PRKCG.
D-myo-Inositol 1,4,5-trisphosphate activates ITPR1/ITPR2/ITPR3.
TNF activates TNFRSF1B.
TNFRSF1B indirectly inhibits BCL2L1.
GNB5 group activates RAC1/RAC2/RAC3.
RAC1/RAC2/RAC3 activates PAK4 group (PAK4, PAK1, PAK2, PAK3, PAK6, PAK5, BUB1B-PAK6).
PAK4 group activates LIMK1/LIMK2.
LIMK1/LIMK2 activates CFL1/CFL2.
CCR5 activates GNAI1 group, GNA11/GNAQ and GNB5 group.
CCR5 indirectly activates TNF.
Calcium cation activates CALML6 group (CALML6, CALML5, CALM1, CALM2, CALM3, CALML3, CALML4) and PRKCA/PRKCB/PRKCG.
CALML6 group binds PPP3CA group (PPP3CA, PPP3CB, PPP3CC, PPP3R1, PPP3R2).
PPP3CA group activates NFATC1 group (NFATC1, NFATC2, NFATC3, NFATC4) by dephosphorylation.
TLR2 activates MYD88.
MYD88 activates the complex of IRAK1 + IRAK4.
The complex of IRAK1 + IRAK4 activates TRAF6.
TRAF6 activates the complex of MAP3K7 + TAB1 + TAB2.
The complex of MAP3K7 + TAB1 + TAB2 activates CHUK/IKBKB/IKBKG.
The complex of MAP3K7 + TAB1 + TAB2 indirectly activates MAPK1/MAPK3, MAPK14 group (MAPK14, MAPK11, MAPK13, MAPK12) and MAPK8/MAPK9/MAPK10.
MAPK14 group activates FOS/JUN.
FOS/JUN induces expression of TNF.
TLR4 activates MYD88.
NFKB1/RELA induces expression of IFNA1 group (IFNA1, IFNA2, IFNA4, IFNA5, IFNA6, IFNA7, IFNA8, IFNA10, IFNA13, IFNA14, IFNA16, IFNA17, IFNA21), IFNB1 and TNF.
CGAS activates Cyclic GMP-AMP.
Cyclic GMP-AMP activates STING1.
STING1 activates TBK1.
TBK1 activates IRF3 by phosphorylation.
IRF3 induces expression of IFNA1 group, IFNB1, APOBEC3A_B group (APOBEC3A_B, APOBEC3D, APOBEC3H, APOBEC3A, APOBEC3F, APOBEC3C, APOBEC3G, APOBEC3B), SAMHD1, TRIM5 and BST2.
TNF activates TNFRSF1A.
TNFRSF1A activates the complex of RIPK1 + TRADD + TRAF5 and the complex of FADD + TRADD.
The complex of FADD + TRADD activates CASP8.
CASP8 activates CASP3 and BID.
BID activates BAX and BAK1.
BAK1 activates CYCS.
CYCS activates CASP9.
CASP9 activates CASP3.
BAX activates CYCS.
The complex of RIPK1 + TRADD + TRAF5 + TRAF2 activates CHUK/IKBKB/IKBKG, MAP2K3/MAP2K6 and MAP2K7.
MAP2K7 activates MAPK8/MAPK9/MAPK10 by phosphorylation.
MAPK8/MAPK9/MAPK10 activates FOS/JUN.
MAP2K3/MAP2K6 activates MAPK14 group by phosphorylation.
FASLG activates FAS.
FAS activates the complex of FADD + TRADD.
BAD inhibits BCL2.
BCL2 inhibits BAX and BAK1.
The complex of CUL4B/CUL4A + DDB1 + DCAF1 indirectly activates ATM/ATR.
ATM/ATR activates CHEK1 by phosphorylation.
CHEK1 activates WEE2/WEE1 by phosphorylation.
CHEK1 inhibits CDC25C by phosphorylation.
CDC25C activates CDK1 by dephosphorylation.
WEE2/WEE1 inhibits CDK1 by phosphorylation.
CD3D group (CD3D, CD3E, CD3G, CD247) indirectly inhibits FASLG.
The complex of TAP1/TAP2 + TAPBPL/TAPBP binds the complex of PDIA3 + CALR.
The complex of PDIA3 + CALR binds HLA-A group (HLA-A, HLA-B, HLA-C, HLA-E, HLA-F, HLA-G).
HLA-A group binds B2M.
HLA-A group changes state to HLA-A group.
HLA-A group binds AP1M2 group (AP1M2, AP1S1, AP1S3, AP1B1, AP1G1, AP1S2, AP1G2, AP1M1).
The complex of ELOB + CUL5 + ELOC + RNF7 activates APOBEC3A_B group by ubiquitination.

Genes
AKT3 (10000): AKT serine/threonine kinase 3 [K04456; EC 2.7.11.1]
AP1M2 (10053): adaptor related protein complex 1 subunit mu 2 [K12393]
APOBEC3A_B (100913187): APOBEC3A and APOBEC3B deletion hybrid [K18750; EC 3.5.4.-]
PAK4 (10298): p21 (RAC1) activated kinase 4 [K05734; EC 2.7.11.1]
TAB1 (10454): TGF-beta activated kinase 1 (MAP3K7) binding protein 1 [K04403]
GNB5 (10681): G protein subunit beta 5 [K04539]
BUB1B-PAK6 (106821730): BUB1B-PAK6 readthrough [K05735; EC 2.7.11.1]
CFL1 (1072): cofilin 1 [K05765]
CFL2 (1073): cofilin 2 [K05765]
P3R3URF-PIK3R3 (110117499): P3R3URF-PIK3R3 readthrough [K02649]
CHEK1 (1111): checkpoint kinase 1 [K02216; EC 2.7.11.1]
CHUK (1147): component of inhibitor of nuclear factor kappa B kinase complex [K04467; EC 2.7.11.10]
CGAS (115004): cyclic GMP-AMP synthase [K17834; EC 2.7.7.86]
AP1S1 (1174): adaptor related protein complex 1 subunit sigma 1 [K12394]
CCR5 (1234): C-C motif chemokine receptor 5 [K04180]
AP1S3 (130340): adaptor related protein complex 1 subunit sigma 3 [K12395]
CRK (1398): CRK proto-oncogene, adaptor protein [K04438]
CRKL (1399): CRK like proto-oncogene, adaptor protein [K04438]
APOBEC3D (140564): apolipoprotein B mRNA editing enzyme catalytic subunit 3D [K18750; EC 3.5.4.-]
MAPK14 (1432): mitogen-activated protein kinase 14 [K04441; EC 2.7.11.24]
AP1B1 (162): adaptor related protein complex 1 subunit beta 1 [K12392]
CALML6 (163688): calmodulin like 6 [K02183]
AP1G1 (164): adaptor related protein complex 1 subunit gamma 1 [K12391]
DDB1 (1642): damage specific DNA binding protein 1 [K10610]
APOBEC3H (164668): apolipoprotein B mRNA editing enzyme catalytic subunit 3H [K18750; EC 3.5.4.-]
APOBEC3A (200315): apolipoprotein B mRNA editing enzyme catalytic subunit 3A [K18750; EC 3.5.4.-]
APOBEC3F (200316): apolipoprotein B mRNA editing enzyme catalytic subunit 3F [K18750; EC 3.5.4.-]
AKT1 (207): AKT serine/threonine kinase 1 [K04456; EC 2.7.11.1]
AKT2 (208): AKT serine/threonine kinase 2 [K04456; EC 2.7.11.1]
PTK2B (2185): protein tyrosine kinase 2 beta [K05871; EC 2.7.10.2]
TAB2 (23118): TGF-beta activated kinase 1 (MAP3K7) binding protein 2 [K04404]
FBXW11 (23291): F-box and WD repeat domain containing 11 [K03362]
FOS (2353): Fos proto-oncogene, AP-1 transcription factor subunit [K04379]
MTOR (2475): mechanistic target of rapamycin kinase [K07203; EC 2.7.11.1]
SAMHD1 (25939): SAM and HD domain containing deoxynucleoside triphosphate triphosphohydrolase 1 [K22544; EC 3.1.5.-]
APOBEC3C (27350): apolipoprotein B mRNA editing enzyme catalytic subunit 3C [K18750; EC 3.5.4.-]
GNA11 (2767): G protein subunit alpha 11 [K04635]
GNAI1 (2770): G protein subunit alpha i1 [K04630]
GNAI2 (2771): G protein subunit alpha i2 [K04630]
GNAI3 (2773): G protein subunit alpha i3 [K04630]
GNAO1 (2775): G protein subunit alpha o1 [K04534]
GNAQ (2776): G protein subunit alpha q [K04634]
GNB1 (2782): G protein subunit beta 1 [K04536]
GNB2 (2783): G protein subunit beta 2 [K04537]
GNB3 (2784): G protein subunit beta 3 [K07825]
GNG3 (2785): G protein subunit gamma 3 [K04540]
GNG4 (2786): G protein subunit gamma 4 [K04541]
GNG5 (2787): G protein subunit gamma 5 [K04542]
GNG7 (2788): G protein subunit gamma 7 [K04543]
GNG10 (2790): G protein subunit gamma 10 [K04545]
GNG11 (2791): G protein subunit gamma 11 [K04546]
GNGT1 (2792): G protein subunit gamma transducin 1 [K04548]
GNGT2 (2793): G protein subunit gamma transducin 2 [K04549]
TBK1 (29110): TANK binding kinase 1 [K05410; EC 2.7.11.10]
PDIA3 (2923): protein disulfide isomerase family A member 3 [K08056; EC 5.3.4.1]
HLA-A (3105): major histocompatibility complex, class I, A [K06751]
HLA-B (3106): major histocompatibility complex, class I, B [K06751]
HLA-C (3107): major histocompatibility complex, class I, C [K06751]
HLA-E (3133): major histocompatibility complex, class I, E [K06751]
HLA-F (3134): major histocompatibility complex, class I, F [K06751]
HLA-G (3135): major histocompatibility complex, class I, G [K06751]
HRAS (3265): HRas proto-oncogene, GTPase [K02833]
STING1 (340061): stimulator of interferon response cGAMP interactor 1 [K12654]
IFNA1 (3439): interferon alpha 1 [K05414]
IFNA2 (3440): interferon alpha 2 [K05414]
IFNA4 (3441): interferon alpha 4 [K05414]
IFNA5 (3442): interferon alpha 5 [K05414]
IFNA6 (3443): interferon alpha 6 [K05414]
IFNA7 (3444): interferon alpha 7 [K05414]
IFNA8 (3445): interferon alpha 8 [K05414]
IFNA10 (3446): interferon alpha 10 [K05414]
IFNA13 (3447): interferon alpha 13 [K05414]
IFNA14 (3448): interferon alpha 14 [K05414]
IFNA16 (3449): interferon alpha 16 [K05414]
IFNA17 (3451): interferon alpha 17 [K05414]
IFNA21 (3452): interferon alpha 21 [K05414]
IFNB1 (3456): interferon beta 1 [K05415]
FAS (355): Fas cell surface death receptor [K04390]
IKBKB (3551): inhibitor of nuclear factor kappa B kinase subunit beta [K07209; EC 2.7.11.10]
FASLG (356): Fas ligand [K04389]
IRAK1 (3654): interleukin 1 receptor associated kinase 1 [K04730; EC 2.7.11.1]
IRF3 (3661): interferon regulatory factor 3 [K05411]
ITPR1 (3708): inositol 1,4,5-trisphosphate receptor type 1 [K04958]
ITPR2 (3709): inositol 1,4,5-trisphosphate receptor type 2 [K04959]
ITPR3 (3710): inositol 1,4,5-trisphosphate receptor type 3 [K04960]
JUN (3725): Jun proto-oncogene, AP-1 transcription factor subunit [K04448]
KRAS (3845): KRAS proto-oncogene, GTPase [K07827]
LIMK1 (3984): LIM domain kinase 1 [K05743; EC 2.7.11.1]
LIMK2 (3985): LIM domain kinase 2 [K05744; EC 2.7.11.1]
MYD88 (4615): MYD88 innate immune signal transduction adaptor [K04729]
ATM (472): ATM serine/threonine kinase [K04728; EC 2.7.11.1]
NFATC1 (4772): nuclear factor of activated T cells 1 [K04446]
NFATC2 (4773): nuclear factor of activated T cells 2 [K04446, K17332]
NFATC3 (4775): nuclear factor of activated T cells 3 [K04446, K17333]
NFATC4 (4776): nuclear factor of activated T cells 4 [K04446, K17334]
NFKB1 (4790): nuclear factor kappa B subunit 1 [K02580]
NFKBIA (4792): NFKB inhibitor alpha [K04734]
NRAS (4893): NRAS proto-oncogene, GTPase [K07828]
WEE2 (494551): WEE2 oocyte meiosis inhibiting kinase [K06632; EC 2.7.11.1]
PAK1 (5058): p21 (RAC1) activated kinase 1 [K04409; EC 2.7.11.1]
PAK2 (5062): p21 (RAC1) activated kinase 2 [K04410; EC 2.7.11.1]
PAK3 (5063): p21 (RAC1) activated kinase 3 [K05733; EC 2.7.11.1]
IRAK4 (51135): interleukin 1 receptor associated kinase 4 [K04733; EC 2.7.11.1]
GNG13 (51764): G protein subunit gamma 13 [K04547]
CALML5 (51806): calmodulin like 5 [K02183]
PIK3CA (5290): phosphatidylinositol-4,5-bisphosphate 3-kinase catalytic subunit alpha [K00922; EC 2.7.1.153]
PIK3CB (5291): phosphatidylinositol-4,5-bisphosphate 3-kinase catalytic subunit beta [K00922; EC 2.7.1.153]
PIK3CD (5293): phosphatidylinositol-4,5-bisphosphate 3-kinase catalytic subunit delta [K00922; EC 2.7.1.153]
PIK3R1 (5295): phosphoinositide-3-kinase regulatory subunit 1 [K02649]
PIK3R2 (5296): phosphoinositide-3-kinase regulatory subunit 2 [K02649]
PLCG1 (5335): phospholipase C gamma 1 [K01116; EC 3.1.4.11]
PLCG2 (5336): phospholipase C gamma 2 [K05859; EC 3.1.4.11]
CYCS (54205): cytochrome c, somatic [K08738]
GNG2 (54331): G protein subunit gamma 2 [K07826]
ATR (545): ATR checkpoint kinase [K06640; EC 2.7.11.1]
TAPBPL (55080): TAP binding protein like [K28445]
PPP3CA (5530): protein phosphatase 3 catalytic subunit alpha [K04348; EC 3.1.3.16]
PPP3CB (5532): protein phosphatase 3 catalytic subunit beta [K04348; EC 3.1.3.16]
PPP3CC (5533): protein phosphatase 3 catalytic subunit gamma [K04348; EC 3.1.3.16]
PPP3R1 (5534): protein phosphatase 3 regulatory subunit B, alpha [K06268]
PPP3R2 (5535): protein phosphatase 3 regulatory subunit B, beta [K06268]
PRKCA (5578): protein kinase C alpha [K02677; EC 2.7.11.13]
PRKCB (5579): protein kinase C beta [K02677, K19662; EC 2.7.11.13, 2.7.11.13]
PRKCG (5582): protein kinase C gamma [K02677, K19663; EC 2.7.11.13, 2.7.11.13]
MAPK1 (5594): mitogen-activated protein kinase 1 [K04371; EC 2.7.11.24]
MAPK3 (5595): mitogen-activated protein kinase 3 [K04371; EC 2.7.11.24]
GNG12 (55970): G protein subunit gamma 12 [K04347]
MAPK8 (5599): mitogen-activated protein kinase 8 [K04440; EC 2.7.11.24]
MAPK11 (5600): mitogen-activated protein kinase 11 [K04441; EC 2.7.11.24]
MAPK9 (5601): mitogen-activated protein kinase 9 [K04440; EC 2.7.11.24]
MAPK10 (5602): mitogen-activated protein kinase 10 [K04440; EC 2.7.11.24]
MAPK13 (5603): mitogen-activated protein kinase 13 [K04441; EC 2.7.11.24]
MAP2K1 (5604): mitogen-activated protein kinase kinase 1 [K04368; EC 2.7.12.2]
MAP2K2 (5605): mitogen-activated protein kinase kinase 2 [K04369; EC 2.7.12.2]
MAP2K3 (5606): mitogen-activated protein kinase kinase 3 [K04432; EC 2.7.12.2]
MAP2K6 (5608): mitogen-activated protein kinase kinase 6 [K04433; EC 2.7.12.2]
MAP2K7 (5609): mitogen-activated protein kinase kinase 7 [K04431; EC 2.7.12.2]
B2M (567): beta-2-microglobulin [K08055]
PAK6 (56924): p21 (RAC1) activated kinase 6 [K05735; EC 2.7.11.1]
PAK5 (57144): p21 (RAC1) activated kinase 5 [K05736; EC 2.7.11.1]
BAD (572): BCL2 associated agonist of cell death [K02158]
PTK2 (5747): protein tyrosine kinase 2 [K05725; EC 2.7.10.2]
BAK1 (578): BCL2 antagonist/killer 1 [K14021]
BAX (581): BCL2 associated X, apoptosis regulator [K02159]
PXN (5829): paxillin [K05760]
RAC1 (5879): Rac family small GTPase 1 [K04392]
RAC2 (5880): Rac family small GTPase 2 [K07860]
RAC3 (5881): Rac family small GTPase 3 [K07861]
RAF1 (5894): Raf-1 proto-oncogene, serine/threonine kinase [K04366; EC 2.7.11.1]
GNB4 (59345): G protein subunit beta 4 [K04538]
BCL2 (596): BCL2 apoptosis regulator [K02161]
RELA (5970): RELA proto-oncogene, NF-kB subunit [K04735]
BCL2L1 (598): BCL2 like 1 [K04570]
APOBEC3G (60489): apolipoprotein B mRNA editing enzyme catalytic subunit 3G [K18750; EC 3.5.4.-]
RPS6KB1 (6198): ribosomal protein S6 kinase B1 [K04688; EC 2.7.11.1]
RPS6KB2 (6199): ribosomal protein S6 kinase B2 [K04688; EC 2.7.11.1]
MAPK12 (6300): mitogen-activated protein kinase 12 [K04441; EC 2.7.11.24]
BID (637): BH3 interacting domain death agonist [K04726]
SKP1 (6500): S-phase kinase associated protein 1 [K03094]
BST2 (684): bone marrow stromal cell antigen 2 [K06731]
MAP3K7 (6885): mitogen-activated protein kinase kinase kinase 7 [K04427; EC 2.7.11.25]
TAP1 (6890): transporter 1, ATP binding cassette subfamily B member [K05653; EC 7.4.2.14]
TAP2 (6891): transporter 2, ATP binding cassette subfamily B member [K05654; EC 7.4.2.14]
TAPBP (6892): TAP binding protein [K08058]
ELOC (6921): elongin C [K03872]
ELOB (6923): elongin B [K03873]
TLR2 (7097): toll like receptor 2 [K10159]
TLR4 (7099): toll like receptor 4 [K10160]
TNF (7124): tumor necrosis factor [K03156]
TNFRSF1A (7132): TNF receptor superfamily member 1A [K03158]
TNFRSF1B (7133): TNF receptor superfamily member 1B [K05141]
TRAF2 (7186): TNF receptor associated factor 2 [K03173; EC 2.3.2.27]
TRAF5 (7188): TNF receptor associated factor 5 [K09849]
TRAF6 (7189): TNF receptor associated factor 6 [K03175; EC 2.3.2.27]
WEE1 (7465): WEE1 G2 checkpoint kinase [K06632; EC 2.7.11.1]
CXCR4 (7852): C-X-C motif chemokine receptor 4 [K04189]
CALM1 (801): calmodulin 1 [K02183]
CALM2 (805): calmodulin 2 [K02183]
CUL5 (8065): cullin 5 [K10612]
CALM3 (808): calmodulin 3 [K02183]
CALML3 (810): calmodulin like 3 [K02183]
CALR (811): calreticulin [K08057]
CASP3 (836): caspase 3 [K02187; EC 3.4.22.56]
CASP8 (841): caspase 8 [K04398; EC 3.4.22.61]
CASP9 (842): caspase 9 [K04399; EC 3.4.22.62]
CUL4B (8450): cullin 4B [K10609]
CUL4A (8451): cullin 4A [K10609]
CUL1 (8454): cullin 1 [K03347]
PIK3R3 (8503): phosphoinositide-3-kinase regulatory subunit 3 [K02649]
IKBKG (8517): inhibitor of nuclear factor kappa B kinase regulatory subunit gamma [K07210]
TRIM5 (85363): tripartite motif containing 5 [K10648; EC 2.3.2.27]
CCNB3 (85417): cyclin B3 [K05868, K21771]
TRADD (8717): TNFRSF1A associated via death domain [K03171]
RIPK1 (8737): receptor interacting serine/threonine kinase 1 [K02861; EC 2.7.11.1]
FADD (8772): Fas associated via death domain [K02373]
AP1S2 (8905): adaptor related protein complex 1 subunit sigma 2 [K12394]
AP1G2 (8906): adaptor related protein complex 1 subunit gamma 2 [K12391]
AP1M1 (8907): adaptor related protein complex 1 subunit mu 1 [K12393]
CCNB1 (891): cyclin B1 [K05868]
BTRC (8945): beta-transducin repeat containing E3 ubiquitin protein ligase [K03362]
CCNB2 (9133): cyclin B2 [K05868, K21770]
CD3D (915): CD3 delta subunit of T-cell receptor complex [K06450]
CD3E (916): CD3 epsilon subunit of T-cell receptor complex [K06451]
CD3G (917): CD3 gamma subunit of T-cell receptor complex [K06452]
CALML4 (91860): calmodulin like 4 [K02183]
CD247 (919): CD247 molecule [K06453]
CD4 (920): CD4 molecule [K06454]
GNG8 (94235): G protein subunit gamma 8 [K04544]
APOBEC3B (9582): apolipoprotein B mRNA editing enzyme catalytic subunit 3B [K18750; EC 3.5.4.-]
RNF7 (9616): ring finger protein 7 [K10611]
DCAF1 (9730): DDB1 and CUL4 associated factor 1 [K11789; EC 2.7.11.1]
CDK1 (983): cyclin dependent kinase 1 [K02087; EC 2.7.11.22, 2.7.11.23]
CDC25C (995): cell division cycle 25C [K05867; EC 3.1.3.48]
RBX1 (9978): ring-box 1 [K03868; EC 2.3.2.32]

Compounds on the reference map, across all species
Calcium cation; Diacylglycerol; D-myo-Inositol 1,4,5-trisphosphate; Phosphatidylinositol-3,4,5-trisphosphate; Cyclic GMP-AMP

Network elements
HIV gp120 to CXCR4-GNAI-PI3K-BAD signaling pathway (N00431): Env -> (CXCR4,CCR5) -> GNAI
HIV gp120 to CXCR4-GNAQ-PLCB/G-calcineurin (N00432): Env -> (CXCR4,CCR5) -> GNAQ
HIV gp120 to CXCR4-GNB/G-RAC signaling pathway (N00434): Env -> (CXCR4,CCR5) -> GNB/G
HIV Tat to TLR2/4-NFKB signaling pathway (N00436): Tat -> NFKB => (TNF,IFNA,IFNB1)
HIV Vpu to TLR2/4-NFKB signaling pathway (N00437): Vpu -| NFKB
HIV Nef to TLR2/4-MAPK signaling pathway (N00439): Nef -| ERK
HIV Vpu/Vif/Vpr to cGAS-STING signaling pathway (N00440): (Vpu,Vif,Vpr) -| IRF3
HIV gp120 to TNF-NFKB signaling pathway (N00441): Env -> TNFRSF1A -> (RIPK1+TRADD+TRAF2/5) -> (TAB1/2/3+TAK1) -> IKK -> NFKBIA -> NFKB
HIV Nef to TNF-NFKB signaling pathway (N00442): Nef -> (RIPK1+TRADD+TRAF2/5) -> (TAB1/2/3+TAK1) -> IKK -> NFKBIA -> NFKB
HIV Vpr/Nef/Tat to TNF-NFKB signaling pathway (N00443): (Vpr,Nef,Tat) -> NFKB
HIV Tat/Nef to TNF-p38 signaling pathway (N00445): (Tat,Nef) -> MAPK14
HIV Vpr/Tat to TNF-JNK signaling pathway (N00447): (Vpr,Tat) -> JNK -> AP1
HIV Tat/Nef to crosstalk between extrinsic and intrinsic apoptotic pathways (N00448): (Tat,Nef) -> FASLG
HIV Tat/Nef to crosstalk between extrinsic and intrinsic apoptotic pathways (N00449): (Tat,Nef) -> CASP8 -> BID -> (BAX,BAK1) -> CYCS == APAF1 -> CASP9 -> CASP3
HIV Tat to intrinsic apoptotic pathway (N00450): Tat -> BAX
HIV Tat to intrinsic apoptotic pathway (N00451): Tat -| (BCL2,BCL2L1)
HIV Nef to intrinsic apoptotic pathway (N00452): Nef -| BAD
HIV Vpr to intrinsic apoptotic pathway (N00453): Vpr -> BCL2
HIV Vpr to intrinsic apoptotic pathway (N00454): Vpr -| BAX
HIV Vpr to CDC25-cell cycle G2M (N00456): Vpr == (DCAF1+DDB1+CUL4) -> ATR -> CHEK1 -| CDC25C -> (CCNB+CDK1)
HIV Vpr to cell cycle G2M (N00457): Vpr -| (CCNB+CDK1)
HIV Vpr to CDC25-cell cycle G2M (N00458): Vpr -| CDC25C
HIV Vpr to WEE1-cell cycle G2M (N00460): Vpr -> WEE1 -| (CCNB+CDK1)
HIV Nef to antigen processing and presentation by MHC class I molecules (N00461): Nef -| MHCI

Diseases
Acquired immunodeficiency syndrome (AIDS) (H00406)
HIV infection (H01563)

Drugs
Maraviroc (JAN/INN); Ibalizumab (USAN/INN)

Related pathways
Proteasome; MAPK signaling pathway; Calcium signaling pathway; NF-kappa B signaling pathway; Cell cycle; Protein processing in endoplasmic reticulum; Lysosome; mTOR signaling pathway; PI3K-Akt signaling pathway; Apoptosis; Antigen processing and presentation; Toll-like receptor signaling pathway; Cytosolic DNA-sensing pathway; TNF signaling pathway; Regulation of actin cytoskeleton

References
Evans VA et al. HIV persistence: chemokines and their signalling pathways. Cytokine Growth Factor Rev 23:151-7 (2012) doi:10.1016/j.cytogfr.2012.05.002
Abbas W and Herbein G. Plasma membrane signaling in HIV-1 infection. Biochim Biophys Acta 1838:1132-42 (2014) doi:10.1016/j.bbamem.2013.06.020
Wu Y and Yoder A. Chemokine coreceptor signaling in HIV-1 infection and pathogenesis. PLoS Pathog 5:e1000520 (2009) doi:10.1371/journal.ppat.1000520
Choi WT et al. Drug discovery research targeting the CXC chemokine receptor 4 (CXCR4). J Med Chem 55:977-94 (2012) doi:10.1021/jm200568c
Vorster PJ et al. LIM kinase 1 modulates cortical actin and CXCR4 cycling and is activated by HIV-1 to initiate viral infection. J Biol Chem 286:12554-64 (2011) doi:10.1074/jbc.M110.182238
Das SR and Jameel S. Biology of the HIV Nef protein. Indian J Med Res 121:315-32 (2005)
Roy N et al. Mechanisms underlying HIV-1 Vpu-mediated viral egress. Front Microbiol 5:177 (2014) doi:10.3389/fmicb.2014.00177
Magadan JG and Bonifacino JS. Transmembrane domain determinants of CD4 Downregulation by HIV-1 Vpu. J Virol 86:757-72 (2012) doi:10.1128/JVI.05933-11
Kumar A and Herbein G. The macrophage: a therapeutic target in HIV-1 infection. Mol Cell Ther 2:10 (2014) doi:10.1186/2052-8426-2-10
Yokota S et al. The battle between virus and host: modulation of Toll-like receptor signaling pathways by virus infection. Mediators Inflamm 2010:184328 (2010) doi:10.1155/2010/184328
Sauter D and Kirchhoff F. HIV replication: a game of hide and sense. Curr Opin HIV AIDS 11:173-81 (2016) doi:10.1097/COH.0000000000000233
Altfeld M and Gale M Jr. Innate immunity against HIV-1 infection. Nat Immunol 16:554-62 (2015) doi:10.1038/ni.3157
Pasquereau S et al. Targeting TNF and TNF Receptor Pathway in HIV-1 Infection: from Immune Activation to Viral Reservoirs. Viruses 9:64 (2017) doi:10.3390/v9040064
Herbein G and Khan KA. Is HIV infection a TNF receptor signalling-driven disease? Trends Immunol 29:61-7 (2008) doi:10.1016/j.it.2007.10.008
Kumar A et al. TNF and TNF receptor superfamily members in HIV infection: new cellular targets for therapy? Mediators Inflamm 2013:484378 (2013) doi:10.1155/2013/484378
Abbas W and Herbein G. T-Cell Signaling in HIV-1 Infection. Open Virol J 7:57-71 (2013) doi:10.2174/1874357920130621001
Cummins NW and Badley AD. Mechanisms of HIV-associated lymphocyte apoptosis: 2010. Cell Death Dis 1:e99 (2010) doi:10.1038/cddis.2010.77
Gougeon ML. Apoptosis as an HIV strategy to escape immune attack. Nat Rev Immunol 3:392-404 (2003) doi:10.1038/nri1087
Fevrier M et al. CD4+ T cell depletion in human immunodeficiency virus (HIV) infection: role of apoptosis. Viruses 3:586-612 (2011) doi:10.3390/v3050586
Ross TM. Using death to one's advantage: HIV modulation of apoptosis. Leukemia 15:332-41 (2001) doi:10.1038/sj.leu.2402028
Hurley JH and Bonifacino JS. Nef-arious goings-on at the Golgi. Nat Struct Mol Biol 19:661-2 (2012) doi:10.1038/nsmb.2304
Wonderlich ER et al. HIV immune evasion disruption of antigen presentation by the HIV Nef protein. Adv Virus Res 80:103-27 (2011) doi:10.1016/B978-0-12-385987-7.00005-1
Laguette N et al. Human immunodeficiency virus (HIV) type-1, HIV-2 and simian immunodeficiency virus Nef proteins. Mol Aspects Med 31:418-33 (2010) doi:10.1016/j.mam.2010.05.003
Pereira EA and daSilva LL. HIV-1 Nef: Taking Control of Protein Trafficking. Traffic 17:976-96 (2016) doi:10.1111/tra.12412
Sugden SM et al. Remodeling of the Host Cell Plasma Membrane by HIV-1 Nef and Vpu: A Strategy to Ensure Viral Fitness and Persistence. Viruses 8:67 (2016) doi:10.3390/v8030067
Bagga S and Bouchard MJ. Cell cycle regulation during viral infection. Methods Mol Biol 1170:165-227 (2014) doi:10.1007/978-1-4939-0888-2_10
Andersen JL and Planelles V. The role of Vpr in HIV-1 pathogenesis. Curr HIV Res 3:43-51 (2005) doi:10.2174/1570162052772988
Andersen JL et al. HIV-1 Vpr-induced apoptosis is cell cycle dependent and requires Bax but not ANT. PLoS Pathog 2:e127 (2006) doi:10.1371/journal.ppat.0020127
Takaori-Kondo A and Shindo K. HIV-1 Vif: a guardian of the virus that opens up a new era in the research field of restriction factors. Front Microbiol 4:34 (2013) doi:10.3389/fmicb.2013.00034
Malim MH. APOBEC proteins and intrinsic resistance to HIV-1 infection. Philos Trans R Soc Lond B Biol Sci 364:675-87 (2009) doi:10.1098/rstb.2008.0185
Hultquist JF et al. Human and rhesus APOBEC3D, APOBEC3F, APOBEC3G, and APOBEC3H demonstrate a conserved capacity to restrict Vif-deficient HIV-1. J Virol 85:11220-34 (2011) doi:10.1128/JVI.05238-11
